# AT4G00840, putative S-acyltransferase (Arabidopsis thaliana)

Lipid-related gene in the LIPID MAPS Proteome Database (LMP011028). Gene ID 826193. UniProt Q5M757.

Synonyms: A_TM018A10.8; A_TM018A10_8; T18A10.14; T18A10_14
Alternate names: putative S-acyltransferase
EC Number: 2.3.1.225
Catalytic Activity: Palmitoyl-CoA + [protein]-L-cysteine = [protein]-S-palmitoyl-L-cysteine + CoA.
Function: Palmitoyl acyltransferase. {ECO:0000250}.
Similarity: Belongs to the DHHC palmitoyltransferase family. {ECO:0000305}.
Similarity: Contains 1 DHHC-type zinc finger. {ECO:0000255 PROSITE-ProRule:PRU00067}.
Subcellular Location: Cell membrane {ECO:0000305}; Multi-pass membrane protein {ECO:0000305}.
GO function: protein-cysteine S-palmitoyltransferase activity (IEA); zinc ion binding (IEA)
GO component: integral component of membrane (IEA); plasma membrane (IEA)
Domains: Zinc finger, DHHC-type, palmitoyltransferase